Complex: Gbeta5-rgs7 complex
Organism: Rattus norvegicus
Source: CORUM 5.0

Subunits:
1. Gnb5
2. Rgs7